Organism: Vinca minor (Common periwinkle)

Member: Picrinine-N-methytransferase, gene PiNMT, UniProt A0A075D657, EC 2.1.1.-
  picrinine + S-adenosyl-L-methionine => ervincine + S-adenosyl-L-homocysteine + H(+) [RHEA:76143] PMID:26848097
  Location: Cytoplasm, cytosol
  Evidence for the pathway: experimental (PMID:26848097)

Pathway: vindoline biosynthesis (alkaloid biosynthesis) in Vinca minor (Common periwinkle).
